Ethanol-induced necroptosis is RIP3-dependent
Innate immunity and cell death in alcoholic liver disease: Role of cytochrome P4502E1. Mark A. Barnes, et al. Redox Biol. 2014;2:929-935. PMC4143810, F3

Ethanol-induced necroptosis is RIP3-dependent. (A) In a healthy hepatocyte, under physiologic conditions, TNFα-activated signaling is cytoprotective. TNF receptor activation results in the activation NFκB, which promotes cell survival. Cell survival is also promoted by TNFα-mediated inhibition of p53-dependent apoptosis and induction of anti-apoptotic Bcl-2 family of proteins. In contrast, under conditions of cellular stress, such as during chronic ethanol exposure, there is a shift in the cellular response to TNFα from cytoprotection to cell death. Initially, this response shift to apoptosis, the less inflammatory mode of cell death. However, when expression of CYP2E1 is increased, there is an induction of RIP3, as well as loss of mitochondrial integrity. This combination likely shifts the mode of cell death to the more inflammatory necroptotic pathway. This shift in hepatocyte response to TNFα, coupled with an increase in TNFα expression in the liver, leads to an increase in RIP3-mediated cell death . This shift in the continuum of hepatocellular response to TNFα results in a switch from TNFα being cell protective to cell killing, first to the less inflammatory mode of apoptosis, but ultimately to the more injurious necroptotic mode of cell death (B).

Candidate Homo sapiens genes, from OCR of the figure and alias matching: TNF, RIPK3, CYP2E1
